Caption: Putative actions responsible for the beneficial effects of glucagon like peptide 2 (GLP-2) in the neurodegeneration.Exogenous GLP-2 is able to reduce the expression of markers of inflammation and stress, the glia activation and the apoptosis in the brains of high fat diet mice. Intracerebroventricular infusion of GLP-2 increases glucose tolerance and insulin sensitivity by activating GLP-2 receptor (GLP-2R) and intracellular phosphatidylinositol 3-kinase (PI3K)-dependent signaling pathways in proopiomelanocortin expressing neurons. In cultured hippocampal neurons, GLP-2R activation acutely and dose-dependently stimulates de novo synthesis of protein by the phosphatidylinositol 3-kinase-dependent protein kinase B (Akt)-mammalian target of rapamycin (mTOR) signaling pathway. GLP-2R over-expression improves the impairment of long-term potentiation (LTP) and long-term depression (LTD) and it increases the neurogenesis in the dentate gyrus, neuronal activity, and density of dendritic spines and mushroom spines in hippocampal neurons. p-ERK: Phosphorylated extracellular regulated protein kinases; Hsp60: heat shock protein 60; iNOS: inducible nitric oxide synthase; IL: interleukin; TNF-α: tumor necrosis factor-α; NFkB: nuclear factor-kappa B; GFAP: glial fibrillary acidic protein; ROS: reactive oxygen species.
Paper: Protective potential of glucagon like peptide 2 (GLP-2) against the neurodegeneration. Antonella Amato, et al. Neural Regen Res. 2019 Nov;14(11):1901-1902. PMC6676866, F1
Pathway figure: Protective potential of glucagon like peptide 2 (GLP-2) against the neurodegeneration.
